Subunit: ALDH3A1
Organism: Homo sapiens

Complexes listed under this subunit:
- ALDH3A1 x2 [PDB; PDB:3sza, PDB:8bb8, PDB:4l1o, PDB:4l2o, PDB:4h80, PDB:3szb]